Curated chemical-gene interactions, Comparative Toxicogenomics Database
Organism: Rattus norvegicus

Effects on cell and tissue processes:
- the compound results in increased positive regulation of glutamate secretion, in Brain, Cerebellum, Neurons, Cells, Cultured (PMID 18242779)
- P2RX3 protein promotes the reaction [the compound results in increased positive regulation of glutamate secretion], in Brain, Cerebellum, Neurons, Cells, Cultured (PMID 18242779)
- the compound results in increased vasoconstriction, in Kidney, Arterioles (PMID 11788438)
- Diltiazem inhibits the reaction [the compound results in increased vasoconstriction], in Kidney, Arterioles (PMID 11788438)

Compound: alpha,beta-methyleneadenosine 5'-triphosphate (MeSH C002630)
